Target: HAPLN1
Organism: Homo sapiens
Identifier: P10915
Protein name: Hyaluronan and proteoglycan link protein 1

Regulation collected from pathway and interaction resources:
MMP10 (Stromelysin-2) inhibits HAPLN1 [HPRD, SIGNOR; PMID 7694569]
MMP2 (72 kDa type IV collagenase) inhibits HAPLN1 [HPRD, SIGNOR; PMID 7694569]
MMP3 (Stromelysin-1) inhibits HAPLN1 [HPRD, SIGNOR; PMID 7694569]
MMP7 (Matrilysin) inhibits HAPLN1 [HPRD, SIGNOR; PMID 7694569]
MMP9 (Matrix metalloproteinase-9) inhibits HAPLN1 [HPRD, SIGNOR; PMID 7694569]
SOX9 (Transcription factor SOX-9) activates HAPLN1 [SPIKE, Wang; PMID 15456769]
E2F4 (Transcription factor E2F4) regulates transcription of HAPLN1 [HTRIdb; PMID 17531812]
RUNX1 (Runt-related transcription factor 1) induces transcription of HAPLN1 [ExTRI, TFactS; PMID 20339004]
RUNX2 (Runt-related transcription factor 2) induces transcription of HAPLN1 [ExTRI, NTNU.Curated, TFactS; PMID 20339004]
SOX9 (Transcription factor SOX-9) induces transcription of HAPLN1 [ExTRI, NTNU.Curated, TFe, DoRothEA confidence A; PMID 23468913]
Cleavage at His31 by MMP2 [SIGNOR; PMID 7694569]; MMP3 [SIGNOR; PMID 7694569]; MMP10 [SIGNOR; PMID 7694569]; MMP9 [SIGNOR; PMID 7694569]
Cleavage at Leu40 by MMP7 [SIGNOR; PMID 7694569]; MMP2 [SIGNOR; PMID 7694569]; MMP10 [SIGNOR; PMID 7694569]

Intercellular roles and location: ecm, extracellular, intracellular, ligand, secreted